Haem synthesis pathway
In order for the light to shine so brightly, the darkness must be present—why do cancers fluoresce with 5-aminolaevulinic acid?. Kym McNicholas, et al. Br J Cancer. 2019 Oct 15;121(8):631-639. PMC6889380, F2

The haem synthesis pathway. ALAD 5-ALA dehydratase, HMBS hydroxymethylbilane synthase, UROS uroporphyrinogen III synthase, UROD uroporphyrinogen III decarboxylase, CPOX coproporphyrinogen III oxidase, PPOX protoporphyrinogen IX oxidase, FECH ferrochelatase, ALAS 5-ALA synthase, HO haem oxygenase, CO carbon monoxide

Automatic matches of the figure's words to Homo sapiens gene names (unchecked): ALAD, FECH, UROS, ABCG2, PPOX, UROD
